Pathway figure: Mitochondrial metabolism of glucose and glutamine is required for intracellular growth of Toxoplasma gondii
Paper: Mitochondrial metabolism of glucose and glutamine is required for intracellular growth of Toxoplasma gondii. James I. MacRae, et al. Cell Host Microbe. ;12(5):682-692. PMC3990185, F7

Caption: Intracellular tachyzoites co-utilize glucose and glutamine scavenged from the host and both carbon sources are catabolized in mitochondria via a canonical oxidative TCA cycle (left panel). Glucose is also used to fuel the FASII-dependent pathway of fatty acid biosynthesis in the apicoplast. Inhibition of tachyzoite aconitase (comprising mitochondrial and apicoplast isoforms) results in a reduction of FASII biosynthesis, providing evidence that a citrate shunt between the mitochondrion and apicoplast (brown lines) is at least partially required for regeneration of reducing equivalents for apicoplast fatty acid synthesis. Tachyzoites are likely exposed to elevated glucose levels following host cell egress (right panel). However, these stages continue to co-utilize glutamine and are dependent on operation of the TCA cycle for most of their ATP synthesis and normal gliding motility. The GABA shunt identified in this study involves at least three enzymes and a putative mitochondrial transporter (steps not shown). GABA accumulated under glutamine-replete conditions may function as a short-term energy reserve under nutrient limiting conditions. For Abbreviations see .
